Regulon: HrcA regulon
Organism: Petrotoga mobilis SJ95
Source: RegPrecise 3
Regulator type: Transcription factor
Regulation mode: repressor
Size: 8 genes in 4 operons
Method: comparative genomics reconstruction; positions are relative to the first gene's start codon
Biological process: Heat shock response
Effector: Heat shock
Regulator family: HrcA
Regulator locus tag: Pmob_1823
Regulog: HrcA - Thermotogales

Regulated operons:
Operon groS-groL
  Site: TTAGCACTCTTAATATTTGATTGCTAA at -85 (score 6.9)
  groS (Pmob_1157): GroES chaperonin
  groL (Pmob_1158): GroEL chaperonin
Operon hrcA-grpE-dnaJ
  Site: TTAGCACTTAATATGCGGGAGTGATAA at -28 (score 5.8)
  hrcA (Pmob_1823): Heat shock response regulator, HrcA family
  grpE (Pmob_1824): Heat shock protein
  dnaJ (Pmob_1825): Chaperone Hsp40
Operon dnaK-hsp20
  Site: TTTTCACTCTTAGATTAAGAGTGATAT at -205 (score 5.7)
  dnaK (Pmob_1649): Chaperone Hsp70
  hsp20 (Pmob_1650): Chaperone Hsp20
Operon clpA
  Site: TTAGCAAATAAAAGTAACGAGTGATAA at -68 (score 6.3)
  clpA (Pmob_1629): Chaperone protein
